Trimipramine
Homo sapiens, Comparative Toxicogenomics Database, MeSH D014299

Interactions in context:
- Trimipramine inhibits the reaction [SLC22A2 protein results in increased uptake of 4-(4-dimethylaminostyryl)-1-methylpyridinium] (PMID 21599003)
